Type: chemical
Organism: Homo sapiens

Targets:
[this chemical] down-regulates the activity of HDAC1 by chemical inhibition. PMID 17868033, PMID 20139990
[this chemical] down-regulates the activity of HDAC2 by chemical inhibition. PMID 20139990, PMID 17868033
[this chemical] down-regulates the activity of HDAC3 by chemical inhibition. PMID 20139990, PMID 17868033
[this chemical] down-regulates the activity of HDAC4 by chemical inhibition. PMID 20139990, PMID 17868033
[this chemical] down-regulates the activity of HDAC5 by chemical inhibition. PMID 20139990
[this chemical] down-regulates the activity of HDAC6 by chemical inhibition. PMID 17868033, PMID 20139990
[this chemical] down-regulates the activity of HDAC7 by chemical inhibition. PMID 17868033, PMID 20139990
[this chemical] down-regulates the activity of HDAC8 by chemical inhibition. PMID 20139990, PMID 17868033
[this chemical] down-regulates the activity of HDAC9 by chemical inhibition. PMID 17868033, PMID 20139990

Regulator: N-hydroxy-3-[4-[[2-hydroxyethyl-[2-(1H-indol-3-yl)ethyl]amino]methyl]phenyl]-2-propenamide
Identifier: CHEBI:94063